Left side:
- L-valine [L-valine zwitterion] (outside): CHEBI:57762; formula C5H11NO2, charge 0; SMILES CC(C)[C@H]([NH3+])C(=O)[O-]
- L-alanine [L-alanine zwitterion] (inside): CHEBI:57972; formula C3H7NO2, charge 0; SMILES C[C@H]([NH3+])C(=O)[O-]
Right side:
- L-valine [L-valine zwitterion] (inside): CHEBI:57762; formula C5H11NO2, charge 0; SMILES CC(C)[C@H]([NH3+])C(=O)[O-]
- L-alanine [L-alanine zwitterion] (outside): CHEBI:57972; formula C3H7NO2, charge 0; SMILES C[C@H]([NH3+])C(=O)[O-]
Reaction SMILES (left to right): CC(C)[C@H]([NH3+])C(=O)[O-].C[C@H]([NH3+])C(=O)[O-]>>CC(C)[C@H]([NH3+])C(=O)[O-].C[C@H]([NH3+])C(=O)[O-]
Status: approved, transport across a membrane, chemically balanced.

Enzymes curated in Swiss-Prot (3 proteins, 3 organisms):
- Mus musculus (Mouse): Slc7a10, Asc-type amino acid transporter 1 (P63115; experimental; PMID:10734121)
- Homo sapiens (Human): SLC7A10, Asc-type amino acid transporter 1 (Q9NS82; by similarity)
- Rattus norvegicus (Rat): Slc7a10, Asc-type amino acid transporter 1 (P63116; by similarity)

Literature: PMID:10734121

These participants make up RHEA:74047: L-valine(out) + L-alanine(in) = L-valine(in) + L-alanine(out)
